Regulon: SufR regulon
Organism: Chloroflexus sp. Y-400-fl
Source: RegPrecise 3
Regulator type: Transcription factor
Regulation mode: repressor
Size: 6 genes in 1 operons
Method: comparative genomics reconstruction; positions are relative to the first gene's start codon
Biological process: Iron-sulfur cluster biogenesis
Effector: Iron-sulfur cluster redox state
Regulator family: [Other]
Regulator locus tag: Chy400_3749
Regulog: SufR - Chloroflexia

Regulated operons:
- sufR-sufC-sufD-sufS-sufE2-sufB. Site: TTTTTATTGACAATAGACT at -64 (score 6.9). Genes: sufR (Chy400_3749): Iron-sulfur cluster regulator SufR; sufC (Chy400_3750): Iron-sulfur cluster assembly ATPase protein SufC; sufD (Chy400_3751): Iron-sulfur cluster assembly protein SufD; sufS (Chy400_3752): Cysteine desulfurase (EC 2.8.1.7), SufS subfamily; sufE2 (Chy400_3753): Putative iron-sulfur cluster assembly scaffold protein for SUF system, SufE2; sufB (Chy400_3754): Iron-sulfur cluster assembly protein SufB.
